Reaction: S-Adenosyl-L-methionine + Anthranilate <-> S-Adenosyl-L-homocysteine + N-Methylanthranilate (SABIO-RK)